One subsystem of OptFlux repository model iVS941, a genome-scale metabolic model of Methanosarcina acetivorans C2A: 1 reaction and 1 gene.
The model file names no subsystems; reactions are grouped by the subsystem or pathway that their identifiers have in BiGG, VMH, KEGG or MetaCyc, so a group may be only a fragment of its pathway.

- Cyclohexanone + Nicotinamide adenine dinucleotide reduced + H <-> Cyclohexanol + NAD+ in the cytosol. cyclohexanol NAD oxidoreductase, encoded by MA_RS02500.

Subsystem: Caprolactam degradation